RPS6KA1 protein (gene RPS6KA1, UniProt A4IFF4, BMDBP01198)

Organism: Bos taurus
Type: enzyme
General function: Involved in ATP binding

Associated metabolites
ADP